Pathway figure: T cell signaling by E3 ligases and DUBs
Paper: Targeting ubiquitin signaling for cancer immunotherapy. Xiaofei Zhou, et al. Signal Transduct Target Ther. 2021;6:16. PMC7804490, F2
Text mining of the figure suggests these Homo sapiens genes: CD28, LAT, FBXO38, OTUB1, ZAP70, PDK1, CDC42, CYLD, FOXO1, TSC1, PELI1, MDM2, USP15
Text mining of the figure suggests these Mus musculus genes: Cd28, Lat, Fbxo38, Otub1, Zap70, Pdk1, ras, Cdc42, Cyld, Foxo1, Tsc1, Peli1, Fasl, Mdm2, Usp15

Caption: Regulation of T cell signaling by E3 ligases and DUBs. Grail and Cbl-b mediate ubiquitin-dependent degradation of TCR ζ chain and upstream signaling factors, VAV and PI3K, to negatively regulate TCR and CD28 signaling. Non-degradative ubiquitination of ZAP70, a negative mechanism of its regulation, is catalyzed by the E3 Nrdp1 and counteracted by the DUB Otud7b. MDM2 and Peli1 mediates ubiquitin-dependent degradation of NFAT1 and NF-kB c-Rel, respectively, to control these downstream pathways. The DUB USP15 stabilizes MDM2 in activated T cells and functions together with MDM2 in NFAT1 regulation. The CBM complex, composed of CARMA1, BCL10, and MALT1, associates with the K63-specific E2 Ubc13 and an E3 and catalyze K63 ubiquitination required for activation of IKK. This signaling step is negatively regulated by the DUBs CYLD and A20. The DUB Otub1 inhibits K63 ubiquitination and activation of AKT and controls a major metabolic signaling pathway of T cells. E3 ligase Fbxo38 mediates ubiquitin-dependent degradation of the coinhibitory receptor PD1, thereby promoting T cell responses in cancer immunity
